MNXR105311: Ethanolamine-phosphate phospho-lyase (deaminating)

Reaction: phosphoethanolamine + H2O = NH4(+) + acetaldehyde + phosphate
Mass and charge balanced.
Compounds:
- phosphoethanolamine (MNXM187; chebi:58190), C2H7NO4P, charge -1, SMILES [NH3+]CCOP(=O)([O-])[O-]
- H2O (WATER; mnx:WATER), H2O, charge 0, SMILES [H]O[H]
- NH4(+) (MNXM729302; chebi:28938), H4N, charge 1, SMILES [H][N+]([H])([H])[H]
- acetaldehyde (MNXM75; chebi:15343), C2H4O, charge 0, SMILES CC=O
- phosphate (MNXM9; chebi:43474), HO4P, charge -2, SMILES [H]OP(=O)([O-])[O-]
EC numbers: 4.2.3.2 (ethanolamine-phosphate phospho-lyase)

The same reaction in each source database:
- BiGG r0186 (Ethanolamine-phosphate phospho-lyase (deaminating)): Acetaldehyde + Ammonium + Phosphate = H2O H2O + Ethanolamine phosphate C2H7NO4P
- KEGG R00748 (ethanolamine-phosphate phosphate-lyase (deaminating; acetaldehyde-forming)): Ethanolamine phosphate + H2O <=> Acetaldehyde + Ammonia + Orthophosphate
- MetaCyc ETHANOLAMINE-PHOSPHATE-PHOSPHO-LYASE-RXN: H2O + O-phosphoethanolamine = ammonium + phosphate + acetaldehyde
- Rhea 17889: phosphoethanolamine + H2O = acetaldehyde + NH4(+) + phosphate
- SABIO-RK 1107: H2O + Ethanolamine phosphate = Phosphate + NH3 + Acetaldehyde
- ModelSEED rxn00538 (ethanolamine-phosphate phosphate-lyase (deaminating; acetaldehyde-forming); Ethanolamine-phosphate phospho-lyase (deaminating); O-phosphoethanolamine-phospholyase; O-phosphorylethanol-amine phospho-lyase; R00748; acetaldehyde-forming); amino alcohol O-phosphate phospholyase; ethanolamine-phosphate phosphate-lyase (deaminating; ethanolamine-phosphate phosphate-lyase (deaminating, acetaldehyde-forming); ethanolamine-phosphate phospho-lyase; ethanolamine-phosphate phospho-lyase (deaminating)): H2O + Phosphoethanolamine = Phosphate + NH3 + Acetaldehyde
- ModelSEED rxn43663: H2O + Phosphoethanolamine = Phosphate + Acetaldehyde + NH4+
- VMH r0186: Water + O-phosphonatoethanaminium(1-) => Ammonium + hydrogenphosphate + Acetaldehyde
